Target: TMEM108
Organism: Homo sapiens
Identifier: Q6UXF1
Protein name: Transmembrane protein 108

Regulation collected from pathway and interaction resources:
1. AR (Androgen receptor) regulates transcription of TMEM108 [HTRIdb; PMID 20610535]

Intercellular roles and location: cell surface, intracellular, plasma membrane transmembrane, transmembrane, transmembrane predicted